One subsystem of OptFlux repository model iLC915, a genome-scale metabolic model of Komagataella phaffii GS115: 6 reactions and 3 genes.

1. octanoyl-[acp]:protein N6-octanoyltransferase
   Octanoyl-[acp]_C8H15OSR + Apoprotein_NH2R => Acyl-carrier protein_HSR + Enzyme N6-(octanoyl)lysine  (mitochondria)
   Genes: PAS_chr1-1_0243

2. protein N6-(octanoyl)lysine:sulfur sulfurtransferase
   2 S-Adenosyl-L-methionine_C15H22N6O5S + Enzyme N6-(octanoyl)lysine + 2 Sulfur_S => 2 L-Methionine_C5H11NO2S + Enzyme N6-(lipoyl)lysine_C8H14NOS2R + 2 5'-Deoxyadenosine_C10H13N5O3  (mitochondria)
   Genes: PAS_chr1-4_0425

3. octanoyl-[acp]:sulfur sulfurtransferase
   2 S-Adenosyl-L-methionine_C15H22N6O5S + Octanoyl-[acp]_C8H15OSR + 2 Sulfur_S => 2 L-Methionine_C5H11NO2S + Lipoyl-[acp]_C8H13OS3R + 2 5'-Deoxyadenosine_C10H13N5O3  (mitochondria)
   Genes: PAS_chr1-4_0425

4. lipoyl-[acp]:protein N6-lipoyltransferase
   Lipoyl-[acp]_C8H13OS3R + Apoprotein_NH2R => Enzyme N6-(lipoyl)lysine_C8H14NOS2R + Acyl-carrier protein_HSR  (mitochondria)
   Genes: PAS_chr1-1_0243

5. ATP:lipoate adenylyltransferase
   Lipoate_C8H14O2S2 + ATP_C10H16N5O13P3 => Diphosphate_P2H4O7 + Lipoyl-AMP_C18H26N5O8PS2  (cytoplasm)
   Genes: PAS_chr4_0691

6. lipoate protein ligase
   Apoprotein_NH2R + Lipoyl-AMP_C18H26N5O8PS2 => AMP_C10H14N5O7P + Protein N6-(lipoyl)lysine_C8H14NOS2R  (cytoplasm)
   Genes: PAS_chr4_0691

Genes: PAS_chr1-1_0243, PAS_chr1-4_0425, PAS_chr4_0691

Subsystem: Lipoic acid metabolism